Organism: Homo sapiens

Ligands in cell-cell communication lists:
- VCAM1 (Vascular cell adhesion protein 1): listed by CellTalkDB, Cellinker (via LIANA), ConnectomeDB2025, HPMR (via LIANA), LRdb, NicheNet v1, NicheNet v2, OmniPath ligrecextra, Ramilowski 2015, connectomeDB2020, iTALK; secreted ligand; literature supported; stimulation; PMID 10438935
- ICAM3 (Intercellular adhesion molecule 3): listed by CellTalkDB, Cellinker (via LIANA), ConnectomeDB2025, LRdb, NicheNet v2, OmniPath ligrecextra, Ramilowski 2015, connectomeDB2020, iTALK; plasma membrane ligand; literature supported; PMID 8777714
- FGA (Fibrinogen alpha chain): listed by CellTalkDB, LIANA consensus, LRdb, NicheNet v1, OmniPath ligrecextra, Ramilowski 2015, iTALK; putative; predicted; PMID 32196115
- CCN1 (CCN family member 1): listed by NicheNet v2
- ITGB2 (Integrin beta-2): listed by NicheNet v1; predicted

Receptor: ITGAD
Protein name: Integrin alpha-D